A compound

Properties
  Formula: C39H52O25
  Exact mass: 920.2798
  Mol weight: 920.8152

This compound is Cassiaside B2.
KEGG compound C17674

Cross-references
  PubChem: 96024017
  ChEBI: 81266
